Glycogen biosynthesis in Chlorobaculum parvum (strain DSM 263 / NCIMB 8327) (Chlorobium vibrioforme subsp. thiosulfatophilum)

Class: Glycan biosynthesis

Member: Glycogen synthase, gene glgA (Cpar_0227), UniProt B3QR00, EC 2.4.1.21
  [(1->4)-alpha-D-glucosyl](n) + ADP-alpha-D-glucose = [(1->4)-alpha-D-glucosyl](n+1) + ADP + H(+) [RHEA:18189]
  Evidence for the pathway: by sequence model
